Reaction: 3alpha,20alpha,21-trihydroxy-5beta-pregnane-11-one:NAD+ oxidoreductase
KEGG reaction R04844

[Equation]
3alpha,20alpha,21-Trihydroxy-5beta-pregnan-11-one + NAD+ <=> 3alpha,21-Dihydroxy-5beta-pregnane-11,20-dione + NADH + H+

[Compounds]
NAD+ (C00003, C21H28N7O14P2)
NADH (C00004, C21H29N7O14P2)
H+ (C00080, H)
3alpha,21-Dihydroxy-5beta-pregnane-11,20-dione (C05478, C21H32O4)
3alpha,20alpha,21-Trihydroxy-5beta-pregnan-11-one (C05483, C21H34O4)

[Substrate-product pairs]
NAD+ / NADH (RC00001)
3alpha,21-Dihydroxy-5beta-pregnane-11,20-dione / 3alpha,20alpha,21-Trihydroxy-5beta-pregnan-11-one (RC01220)

[Pathways]
Steroid hormone biosynthesis (map00140)

[Enzymes]
3alpha(or 20beta)-hydroxysteroid dehydrogenase (EC 1.1.1.53)

[Orthologs]
3alpha(or 20beta)-hydroxysteroid dehydrogenase (fabG3, K00038)
